Organism: Roseiflexus castenholzii DSM 13941
Source: RegPrecise 3
Regulator type: Transcription factor
Regulation mode: repressor
Size: 6 genes in 5 operons
Method: comparative genomics reconstruction; positions are relative to the first gene's start codon

Regulated operons:
- Rcas_3893. Site: TCGTTGAAAGTAACTATCATCTG at -63 (score 5). Genes: Rcas_3893: hypothetical protein.
- fmdB-yciC2. Site: CAAGTGATAGCATATATCACAAA at -50 (score 6.1). Genes: fmdB (Rcas_2948): putative regulatory protein, FmdB family; yciC2 (Rcas_2949): Putative metal chaperone, involved in Zn homeostasis, GTPase of COG0523 family.
- yciC. Site: TCATTGATATACACTATCATCAA at -59 (score 5.6). Genes: yciC (Rcas_2945): Putative metal chaperone, involved in Zn homeostasis, GTPase of COG0523 family.
- Rcas_3900. Site: CAACTGATAGATAAGATCATTTG at -157 (score 5.6). Genes: Rcas_3900: Zinc finger domain, similar to cold shock proteins.
- COG0701. Site: TAAGTGATAGTAACTATCATTTA at -33 (score 7). Genes: COG0701 (Rcas_3894): predicted permease.

Regulon: Zur2 regulon
Biological process: Zinc homeostasis
Effector: Zinc ion, (Zn2+)
Regulator family: FUR
Regulator locus tag: Rcas_3895
Regulog: Zur2 - Chloroflexia
